mucin degradation locus of Bifidobacterium bifidum (PUL0576)

Experimentally studied polysaccharide utilization locus (dbCAN-PUL).
Substrate: mucin
Direction: degradation
Organism: Bifidobacterium bifidum
Genome: CP001840.1, 1236100-1248439
Loci: BBPR_1050–BBPR_1058
Evidence: growth assay
PMID: 20974960
CAZyme families: GH112
Paper: Genome analysis of Bifidobacterium bifidum PRL2010 reveals metabolic pathways for host-derived glycan foraging. 20974960, Proc Natl Acad Sci U S A. 2010 Nov 9;107(45):19514-9. doi: 10.1073/pnas.1011100107. Epub 2010 Oct 25.

The human intestine is densely populated by a microbial consortium whose metabolic activities are influenced by, among others, bifidobacteria. However, the genetic basis of adaptation of bifidobacteria to the human gut is poorly understood. Analysis of the 2,214,650-bp genome of Bifidobacterium bifidum PRL2010, a strain isolated from infant stool, revealed a nutrient-acquisition strategy that targets host-derived glycans, such as those present in mucin. Proteome and transcriptome profiling revealed a set of chromosomal loci responsible for mucin metabolism that appear to be under common transcriptional control and with predicted functions that allow degradation of various O-linked glycans in mucin. Conservation of the latter gene clusters in various B. bifidum strains supports the notion that host-derived glycan catabolism is an important colonization factor for B. bifidum with concomitant impact on intestinal microbiota ecology.

Genes in order:

BBPR_1050 (galE), 1-1023 (-): GalE UDP-glucose 4-epimerase (Leloir pathway)
BBPR_1051 (galT2), 1069-2583 (-): GalT2 Galactose-1-phosphate uridylyltransferase (Leloir pathway)
BBPR_1052 (nahK), 2583-3671 (-): N-acetylhexosamine-1-kinase NahK
BBPR_1053, 3961-5115 (+): transcription factor, DBD-SUPERFAMILY + 0043669
BBPR_1054, 5258-6199 (-): Sugar kinase, ROK family
BBPR_1055 (lnbP), 6428-8683 (-): CAZyme, GH112
BBPR_1056, 8935-9885 (-): transporter, TC 3.A.1.1.48
BBPR_1057, 9885-10856 (-): transporter, TC 3.A.1.1.48
BBPR_1058, 11033-12340 (-): transporter, TC 3.A.1.1.48